Pathway figure: Proposed pathway for isobutylene (IB) catabolism in Mycolicibacterium sp
Paper: Characterization of an isobutylene epoxide hydrolase (IbcK) from the isobutylene-catabolizing bacterium Mycolicibacterium sp. ELW1. Nicholas W. Faulkner, et al. Appl Environ Microbiol. 2025 Sep;91(9). PMC12442371, F1

Caption: Proposed pathway for isobutylene (IB) catabolism in Mycolicibacterium sp. ELW1. The IbcK epoxide hydrolase catalyzes the second reaction, converting IBO to MPD
